# UBP1 (upstream binding protein 1)

Organism: Homo sapiens
Source: OmniPath curated transcription factor targets

Targets, with the resources that list them (1):
- CYP11A1 (cytochrome P450 family 11 subfamily A member 1): CollecTRI, DoRothEA, ExTRI, TRRUST; PMID 15471945, 18004979
